SynGO synapse annotation of Numb
Organism: Mus musculus
Type: Gene Ontology causal activity model
Rationale: Fig.2: Inhibited LTD but normal LTP in Numb-cKO mice" Fig.3: "Synaptic mGlu1 is reduced in Numb-cKO mice" Fig.5: "mGlu1-LTD and mGlu1-STP are normal, but mGlu1 trafficking is inhibited in Numb-cKO mice" - "It has been shown that mGlu1 is internalized (63-66) and recycled back into the cell membrane (65) upon ligand exposure. Because trafficking may affect receptor targeting at the cell membrane, we investigated whether Numb is involved in the internalization and recycling of mGlu1. DHPG (100 μM) was applied to acute cerebellar slices for 10 min, and the level of synaptic mGlu1 was measured 30 min (for endocytosis) or 180 min (for recycling) after DHPG application. In control slices, synaptic mGlu1 decreased to 34 ± 4% of the basal level at t = 40 min (n = 4; P < 0.01) but returned to 77 ± 8% at t = 190 min (n = 4; P > 0.05) (Fig. 5 E and F). The down- and up-regulation of mGlu1 expression in response to such agonist challenges was similar to results reported in previous work in other wild-type mice (66-68). In contrast, synaptic mGlu1 was not changed either 30 min or 180 min after DHPG application to Numb-cKO slices (t = 40 min: 96 ± 8%; t = 190 min: 103 ± 8%; P > 0.05 compared with baseline) (Fig. 5 E and F), suggesting that Numb is required for the internalization and recycling of mGlu1 in PCs.". Experimental description: - "Mice were kept under temperature-controlled conditions on a 12-h/12-h ..."

Annotated activities:
1. activity of Numb [PMID 26621723]
   part of: regulation of postsynaptic neurotransmitter receptor internalization (occurs in glutamatergic synapse (part of cerebellum)) [PMID 26621723]

Gene products: Numb